5,6beta-Epoxy-5alpha-cholestane (cpd12725) in ModelSEED biochemistry

Formed in:
- NADPH + 5-Cholestene <=> H2O + NADP + 5,6beta-Epoxy-5alpha-cholestane (rxn06786, EC 1.14.13.-)
Consumed in:
- 5,6beta-Epoxy-5alpha-cholestane <=> 5alpha-Cholestan-5,6beta-diol (rxn06788, EC 3.3.2.-)